Triosephosphate isomerase (gene TPIA, UniProt Q6A9J2, HMDBP13287); also called TIM, TPI, Triose-phosphate isomerase

Organism: Cutibacterium acnes KPA171202
EC: 5.3.1.1
Specific function: Involved in the gluconeogenesis. Catalyzes stereospecifically the conversion of dihydroxyacetone phosphate (DHAP) to D-glyceraldehyde-3-phosphate (G3P).
Domains: TIM (PF00121)

Reactions:
Glyceraldehyde 3-phosphate = Dihydroxyacetone phosphate (experimental data; R01015)

Pathways:
Biosynthesis of amino acids (map01230); Biosynthesis of secondary metabolites (map01110); Carbon metabolism (map01200); Fructose and mannose metabolism (map00051); gluconeogenesis; glycolysis; Glycolysis / Gluconeogenesis (map00010); Inositol phosphate metabolism (map00562); Microbial metabolism in diverse environments (map01120)

Gene Ontology:
Biological process: gluconeogenesis; glycolysis
Cellular component: cytoplasm
Molecular function: triose-phosphate isomerase activity

References:
PMID 15286373